A biosynthetic gene cluster
Organism: Myxococcus fulvus HW-1 (NCBI taxon 483219)
Biosynthetic class: NRPS, Type I (thioesterases mchC (Type I); release by macrolactonization); PKS, Iterative type I
Locus: KX622592.1
Annotation: completeness complete, quality questionable.

Genes, in cluster order
- APZ78736.1: glycosyl hydrolase
- APZ78737.1: multidrug ABC transporter ATP-binding protein. predicted role: transport
- APZ78738.1: membrane protein
- APZ78739.1: uncharacterized protein
- APZ78740.1: uncharacterized protein
- APZ78741.1: AraC family transcriptional regulator
- mchA (APZ78742.1): polyketide synthase. predicted role: biosynthetic; domain order PKS_KS(Hybrid-KS) - PKS_AT - PKS_DH - PKS_ER - PKS_KR - PKS_PP
- mchB (APZ78743.1): nonribosomal peptide synthetase. predicted role: biosynthetic; domain order Condensation_LCL - AMP-binding - nMT - PCP - Condensation_LCL - AMP-binding - PCP - Epimerization - TIGR01720
- mchC (APZ78744.1): nonribosomal peptide synthetase. predicted role: biosynthetic; domain order NRPS-COM_Nterm - Condensation_DCL - AMP-binding - PCP - Condensation_LCL - AMP-binding - PCP - Condensation_LCL - AMP-binding - PCP - Condensation_LCL - AMP-binding - PCP - Thioesterase
- mchD (APZ78745.1): membrane protein
- APZ78746.1: ATP-dependent RNA helicase RhlE. predicted role: other
- APZ78747.1: cyclic nucleotide-binding protein
- APZ78748.1: peptidyl-prolyl cis-trans isomerase
- APZ78749.1: metallophosphatase

Assembly line
Module 1 on mchA (PKS modular): ketosynthase - acyltransferase - dehydratase - enoylreductase - ketoreductase - ACP. iterative
Module 2 on mchB (NRPS type1): condensation (LCL) - adenylation selecting threonine [Sequence-based prediction] - methyltransferase
Module 3 on mchB (NRPS type1): condensation (LCL) - adenylation selecting alanine [Sequence-based prediction] - epimerase
Module 4 on mchC (NRPS type1): condensation (DCL) - adenylation selecting leucine [Sequence-based prediction]
Module 5 on mchC (NRPS type1): condensation (LCL) - adenylation selecting proline [Sequence-based prediction]
Module 6 on mchC (NRPS type1): condensation (LCL) - adenylation selecting alanine [Sequence-based prediction]
Module 7 on mchC (NRPS type1): condensation (LCL) - adenylation selecting glutamine [Sequence-based prediction]

References: PMID 28128551

This cluster makes myxochromide A (MIBiG BGC0001422).

Compounds
- myxochromide A: C44H63N7O9, 833.4687 Da; SMILES CC\C=C\C=C\C=C\C=C\C=C\C=C\C=C\C(=O)N(C)[C@H]1[C@@H](C)OC(=O)[C@H](CCC(N)=O)NC(=O)C(C)NC(=O)[C@H]2CCCN2C(=O)[C@H](CC(C)C)NC(=O)C(C)NC1=O; structure evidence: Mass spectrometry; database ids npatlas:NPA017265